gga-miR-3525-mediated chicken skeletal muscle satellite cell regulatory pathway model
Gga-miR-3525 Targets PDLIM3 through the MAPK Signaling Pathway to Regulate the Proliferation and Differentiation of Skeletal Muscle Satellite Cells. Huadong Yin, et al. Int J Mol Sci. 2020 Aug;21(15):5573. PMC7432556, F8

Candidate Homo sapiens genes, from OCR of the figure and alias matching: PDLIM3, MAPK14, MAPK3, MAPK8, MAPK11, MAPK13, MAPK12, MAPK1, MAPK9, MAPK10, MAK
